A glycan

[Properties]
* Mass: 340.3
* Composition: (3-keto-Glc)1 (Fruf)1

[Reactions]
* Sucrose + FAD <=> this glycan + FADH2 (R06233, EC 1.1.99.13)

Name of this glycan: 3-Ketosucrose
KEGG glycan G10585
Also called: (3-keto-Glc)1 (Fruf)1

[Comment]
* Same as: C05731
